Organism: Synechococcus sp. (strain WH7803)

Sub-pathway: protoheme from protoporphyrin-IX
Step 1 of 1: Ferrochelatase, gene hemH (SynWH7803_0644), UniProt A5GJF5, EC 4.98.1.1
  heme b + 2 H(+) = protoporphyrin IX + Fe(2+) [RHEA:22584]
  Location: Cytoplasm
  Function: Catalyzes the ferrous insertion into protoporphyrin IX.
  Evidence for the pathway: by sequence model

Pathway: protoheme biosynthesis (porphyrin-containing compound metabolism) in Synechococcus sp. (strain WH7803).
